Relations of Homo sapiens C3AR1 in Comparative Toxicogenomics Database, through Pathway Commons
This database curates links between chemicals and genes. Its gene-to-gene pairs are inferred by rule, often only because both genes are linked to the same chemical, so the cited papers may not show a direct effect.

C3AR1 has its expression controlled by IFNA1 [PMID 20370541]; IFNA13 [PMID 20370541].
C3AR1 is affected by 5-azacytidine [PMID 19194470]; Nicotine [PMID 23825647]; S-(1,2-dichlorovinyl)-L-cysteine [PMID 35811015]; all-trans-retinoic acid [PMID 33167477]; aristolochic acid A [PMID 31048001, 32898628, 37084829]; benzo[a]pyrene [PMID 27901495]; calcitriol [PMID 26485663]; cisplatin [PMID 27594783]; cytarabine [PMID 19194470]; folic acid [PMID 21867686]; lipopolysaccharide [PMID 35811015]; nickel atom [PMID 24768652, 25583101]; ozone [PMID 35430440]; paracetamol [PMID 21420995, 33387578]; silicon dioxide [PMID 25895662]; sulforaphane [PMID 26833863]; zidovudine [PMID 20370541].